# compound 5b [PMID: 41246830]
Type: peptide

Targets:
- CoV 3C-like (main) protease (inhibitor, inhibition; pIC50 6.9; sars-cov-2; PMID 41246830)
- CoV 3C-like (main) protease (inhibitor, inhibition; pIC50 7.1; sars-cov; PMID 41246830)